One subsystem of iRC1080, a genome-scale metabolic model of Chlamydomonas reinhardtii: 65 reactions and 40 genes.

reaction | equation | compartment | EC | gene rule | PMID
Glycolate transport via diffusion | Glycolate [extracellular space] ⇌ Glycolate [cytosol] | several | - | - | -
Guanine transport | Guanine [extracellular space] ⇌ Guanine [cytosol] | several | - | - | -
H2O transport via diffusion | H2O [extracellular space] ⇌ H2O [cytosol] | several | - | CRv4_Au5_s12_g4049_t1 or CRv4_Au5_s17_g7269_t1 | -
Hydrogen transport | Hydrogen [cytosol] → Hydrogen [extracellular space] | several | - | - | -
ATPase  cytosolic | ATP [cytosol] + H2O [cytosol] → ADP [cytosol] + H+ [extracellular space] + Phosphate [cytosol] | several | 3.6.1.5, 3.6.3.34, 3.6.3.20, 3.6.3.53, 3.6.3.8, 3.6.3.32, 3.6.4.12, 3.6.3.48, 3.6.3.40, 3.6.3.9, 3.6.3.23, 3.6.3.22, 3.6.3.54, 3.6.3.1, 3.6.1.8, 3.6.3.29, 3.6.3.17, 3.6.3.50, 3.6.3.39, 3.6.3.19, 3.6.3.4, 3.6.3.35, 3.6.3.16, 3.6.4.4, 3.6.3.37, 3.6.4.8, 3.6.3.31, 3.6.3.6, 3.6.4.5, 3.6.3.52, 3.6.3.2, 3.6.3.14, 3.6.3.51, 3.6.3.25, 3.6.3.38, 3.6.3.33, 3.6.3.43, 3.6.4.10, 3.6.4.13, 3.6.3.3, 3.6.3.10, 3.6.3.24, 3.6.3.44, 3.6.3.15, 3.6.3.5, 3.6.1.3, 3.6.1.15, 3.6.4.2, 3.6.4.3, 3.6.3.42, 3.6.3.11, 3.6.3.28, 3.6.3.30, 3.6.4.1, 3.6.4.11, 3.6.3.47, 3.6.4.6, 3.6.3.36, 3.6.3.21, 3.6.3.12, 3.6.3.18, 3.6.3.26, 3.6.3.27, 3.6.3.7, 3.6.4.9, 3.6.4.7, 3.6.3.46, 3.6.3.41, 3.6.3.49 | CRv4_Au5_s10_g819_t1 or CRv4_Au5_s3_g10443_t1 | -
Hco3 transport | H+ [extracellular space] + Bicarbonate [extracellular space] → H+ [cytosol] + Bicarbonate [cytosol] | several | - | - | -
L histidine reversible transport via proton symport | H+ [extracellular space] + L-Histidine [extracellular space] ⇌ H+ [cytosol] + L-Histidine [cytosol] | several | - | CRv4_Au5_s1_g1788_t1 or CRv4_Au5_s7_g14019_t1 | -
Hypoxanthine transport | Hypoxanthine [extracellular space] ⇌ Hypoxanthine [cytosol] | several | - | - | -
Nucleobase transport, fluorouracil (extracellular) | 5-Fluorouracil [extracellular space] ⇌ 5-Fluorouracil [cytosol] | several | - | CRv4_Au5_s10_g312_t1 or CRv4_Au5_s10_g494_t1 or CRv4_Au5_s10_g498_t1 or CRv4_Au5_s6_g13513_t1 or CRv4_Au5_s22_g9816_t1 or CRv4_Au5_s46_g11917_t1 | -
5-Formyltetrahydrofolate uptake carrier, plasma membrane | 5-Formyltetrahydrofolate [extracellular space] + H+ [extracellular space] ⇌ 5-Formyltetrahydrofolate [cytosol] + H+ [cytosol] | several | - | CRv4_Au5_s1_g1126_t1 | -
Nucleobase transport, 6-mercaptopurine (extracellular) | 6-Mercaptopurine [extracellular space] ⇌ 6-Mercaptopurine [cytosol] | several | - | CRv4_Au5_s10_g312_t1 or CRv4_Au5_s10_g494_t1 or CRv4_Au5_s10_g498_t1 or CRv4_Au5_s6_g13513_t1 or CRv4_Au5_s22_g9816_t1 or CRv4_Au5_s46_g11917_t1 | -
L-leucine transport via diffusion | L-Leucine [extracellular space] ⇌ L-Leucine [cytosol] | several | - | - | -
Lidocaine transport (extracellular) | Lidocaine [extracellular space] ⇌ Lidocaine [cytosol] | several | - | - | -
Monoethylglycinexylidide transport (extracellular) | Monoethylglycinexylidide [extracellular space] ⇌ Monoethylglycinexylidide [cytosol] | several | - | - | -
Magnesium transport in/out via permease (no H+) | Magnesium [cytosol] ⇌ Magnesium [extracellular space] | several | - | CRv4_Au5_s13_g4356_t1 | -
Acetate transporter | Acetate [extracellular space] ⇌ Acetate [cytosol] | several | - | - | -
Ammonia transport, extracellular | H+ [extracellular space] + Ammonium [extracellular space] ⇌ H+ [cytosol] + Ammonium [cytosol] | several | - | - | -
Nitrite transport, extracellular | Nitrite [cytosol] ⇌ Nitrite [extracellular space] | several | - | CRv4_Au5_s2_g9015_t2 or CRv4_Au5_s9_g15392_t1 or CRv4_Au5_s9_g15690_t1 | -
Nitrate transport, extracellular | Nitrate [extracellular space] ⇌ Nitrate [cytosol] | several | - | CRv4_Au5_s2_g9015_t2 or CRv4_Au5_s9_g15392_t1 or CRv4_Au5_s9_g15690_t1 | -
O2 transport  diffusion | O2 [extracellular space] ⇌ O2 [cytosol] | several | - | - | -
Ornithine transport via diffusion | Ornithine [extracellular space] ⇌ Ornithine [cytosol] | several | - | - | -
Aminophospholipid translocase (pail18111Z160), extracellular | ATP [cytosol] + H2O [cytosol] + 1-Phosphatidyl-D-myo-inositol (1-(11Z)-octadecenoyl,2-hexadecanoyl, 18:1(11Z)/16:0) [cytosol] → ADP [cytosol] + H+ [cytosol] + 1-Phosphatidyl-D-myo-inositol (1-(11Z)-octadecenoyl,2-hexadecanoyl, 18:1(11Z)/16:0) [extracellular space] + Phosphate [cytosol] | several | - | CRv4_Au5_s12_g3783_t1 or CRv4_Au5_s12_g3784_t1 or CRv4_Au5_s16_g6192_t1 | -
Aminophospholipid translocase (pail1819Z160), extracellular | ATP [cytosol] + H2O [cytosol] + 1-Phosphatidyl-D-myo-inositol (1-(9Z)-octadecenoyl,2-hexadecanoyl, 18:1(9Z)/16:0) [cytosol] → ADP [cytosol] + H+ [cytosol] + 1-Phosphatidyl-D-myo-inositol (1-(9Z)-octadecenoyl,2-hexadecanoyl, 18:1(9Z)/16:0) [extracellular space] + Phosphate [cytosol] | several | - | CRv4_Au5_s12_g3783_t1 or CRv4_Au5_s12_g3784_t1 or CRv4_Au5_s16_g6192_t1 | -
Adenine transport via diffusion | Adenine [extracellular space] ⇌ Adenine [cytosol] | several | - | - | -
Acetamide transport, extracellular | Acetamide [extracellular space] ⇌ Acetamide [cytosol] | several | - | - | -
Aminophospholipid translocase (pe1801819Z), extracellular | ATP [cytosol] + H2O [cytosol] + Phosphatidylethanolamine (18:0/18:1(9Z)) [cytosol] → ADP [cytosol] + H+ [cytosol] + Phosphatidylethanolamine (18:0/18:1(9Z)) [extracellular space] + Phosphate [cytosol] | several | - | CRv4_Au5_s12_g3783_t1 or CRv4_Au5_s12_g3784_t1 or CRv4_Au5_s16_g6192_t1 | -
Aminophospholipid translocase (pe1801829Z12Z), extracellular | ATP [cytosol] + H2O [cytosol] + Phosphatidylethanolamine (18:0/18:2(9Z,12Z)) [cytosol] → ADP [cytosol] + H+ [cytosol] + Phosphatidylethanolamine (18:0/18:2(9Z,12Z)) [extracellular space] + Phosphate [cytosol] | several | - | CRv4_Au5_s12_g3783_t1 or CRv4_Au5_s12_g3784_t1 or CRv4_Au5_s16_g6192_t1 | -
Aminophospholipid translocase (pe1801835Z9Z12Z), extracellular | ATP [cytosol] + H2O [cytosol] + Phosphatidylethanolamine (18:0/18:3(5Z,9Z,12Z)) [cytosol] → ADP [cytosol] + H+ [cytosol] + Phosphatidylethanolamine (18:0/18:3(5Z,9Z,12Z)) [extracellular space] + Phosphate [cytosol] | several | - | CRv4_Au5_s12_g3783_t1 or CRv4_Au5_s12_g3784_t1 or CRv4_Au5_s16_g6192_t1 | -
Aminophospholipid translocase (pe1801845Z9Z12Z15Z), extracellular | ATP [cytosol] + H2O [cytosol] + Phosphatidylethanolamine (18:0/18:4(5Z,9Z,12Z,15Z)) [cytosol] → ADP [cytosol] + H+ [cytosol] + Phosphatidylethanolamine (18:0/18:4(5Z,9Z,12Z,15Z)) [extracellular space] + Phosphate [cytosol] | several | - | CRv4_Au5_s12_g3783_t1 or CRv4_Au5_s12_g3784_t1 or CRv4_Au5_s16_g6192_t1 | -
Aminophospholipid translocase (pe18111Z1819Z), extracellular | ATP [cytosol] + H2O [cytosol] + Phosphatidylethanolamine (18:1(11Z)/18:1(9Z)) [cytosol] → ADP [cytosol] + H+ [cytosol] + Phosphatidylethanolamine (18:1(11Z)/18:1(9Z)) [extracellular space] + Phosphate [cytosol] | several | - | CRv4_Au5_s12_g3783_t1 or CRv4_Au5_s12_g3784_t1 or CRv4_Au5_s16_g6192_t1 | -
Allantoin irreversible uniport | Allantoin [extracellular space] ⇌ Allantoin [cytosol] | several | - | - | -
Allantoate irreversible uniport | Allantoate [extracellular space] ⇌ Allantoate [cytosol] | several | - | - | -
ARGtiDF | L-Arginine [extracellular space] ⇌ L-Arginine [cytosol] | several | - | - | -
Aminophospholipid translocase (pe18111Z1829Z12Z), extracellular | ATP [cytosol] + H2O [cytosol] + Phosphatidylethanolamine (18:1(11Z)/18:2(9Z,12Z)) [cytosol] → ADP [cytosol] + H+ [cytosol] + Phosphatidylethanolamine (18:1(11Z)/18:2(9Z,12Z)) [extracellular space] + Phosphate [cytosol] | several | - | CRv4_Au5_s12_g3783_t1 or CRv4_Au5_s12_g3784_t1 or CRv4_Au5_s16_g6192_t1 | -
Aminophospholipid translocase (pe18111Z1835Z9Z12Z), extracellular | ATP [cytosol] + H2O [cytosol] + Phosphatidylethanolamine (18:1(11Z)/18:3(5Z,9Z,12Z)) [cytosol] → ADP [cytosol] + H+ [cytosol] + Phosphatidylethanolamine (18:1(11Z)/18:3(5Z,9Z,12Z)) [extracellular space] + Phosphate [cytosol] | several | - | CRv4_Au5_s12_g3783_t1 or CRv4_Au5_s12_g3784_t1 or CRv4_Au5_s16_g6192_t1 | -
Aminophospholipid translocase (pe18111Z1845Z9Z12Z15Z), extracellular | ATP [cytosol] + H2O [cytosol] + Phosphatidylethanolamine (18:1(11Z)/18:4(5Z,9Z,12Z,15Z)) [cytosol] → ADP [cytosol] + H+ [cytosol] + Phosphatidylethanolamine (18:1(11Z)/18:4(5Z,9Z,12Z,15Z)) [extracellular space] + Phosphate [cytosol] | several | - | CRv4_Au5_s12_g3783_t1 or CRv4_Au5_s12_g3784_t1 or CRv4_Au5_s16_g6192_t1 | -
Aminophospholipid translocase (pe1819Z1819Z), extracellular | ATP [cytosol] + H2O [cytosol] + Phosphatidylethanolamine (18:1(9Z)/18:1(9Z)) [cytosol] → ADP [cytosol] + H+ [cytosol] + Phosphatidylethanolamine (18:1(9Z)/18:1(9Z)) [extracellular space] + Phosphate [cytosol] | several | - | CRv4_Au5_s12_g3783_t1 or CRv4_Au5_s12_g3784_t1 or CRv4_Au5_s16_g6192_t1 | -
Aminophospholipid translocase (pe1819Z1829Z12Z), extracellular | ATP [cytosol] + H2O [cytosol] + Phosphatidylethanolamine (18:1(9Z)/18:2(9Z,12Z)) [cytosol] → ADP [cytosol] + H+ [cytosol] + Phosphatidylethanolamine (18:1(9Z)/18:2(9Z,12Z)) [extracellular space] + Phosphate [cytosol] | several | - | CRv4_Au5_s12_g3783_t1 or CRv4_Au5_s12_g3784_t1 or CRv4_Au5_s16_g6192_t1 | -
Citalopram transport (extracellular) | Citalopram [extracellular space] ⇌ Citalopram [cytosol] | several | - | - | -
Aminophospholipid translocase (pe1819Z1835Z9Z12Z), extracellular | ATP [cytosol] + H2O [cytosol] + Phosphatidylethanolamine (18:1(9Z)/18:3(5Z,9Z,12Z)) [cytosol] → ADP [cytosol] + H+ [cytosol] + Phosphatidylethanolamine (18:1(9Z)/18:3(5Z,9Z,12Z)) [extracellular space] + Phosphate [cytosol] | several | - | CRv4_Au5_s12_g3783_t1 or CRv4_Au5_s12_g3784_t1 or CRv4_Au5_s16_g6192_t1 | -
Aminophospholipid translocase (pe1819Z1845Z9Z12Z15Z), extracellular | ATP [cytosol] + H2O [cytosol] + Phosphatidylethanolamine (18:1(9Z)/18:4(5Z,9Z,12Z,15Z)) [cytosol] → ADP [cytosol] + H+ [cytosol] + Phosphatidylethanolamine (18:1(9Z)/18:4(5Z,9Z,12Z,15Z)) [extracellular space] + Phosphate [cytosol] | several | - | CRv4_Au5_s12_g3783_t1 or CRv4_Au5_s12_g3784_t1 or CRv4_Au5_s16_g6192_t1 | -
Aminophospholipid translocase (pe1829Z12Z1835Z9Z12Z), extracellular | ATP [cytosol] + H2O [cytosol] + Phosphatidylethanolamine (18:2(9Z,12Z)/18:3(5Z,9Z,12Z)) [cytosol] → ADP [cytosol] + H+ [cytosol] + Phosphatidylethanolamine (18:2(9Z,12Z)/18:3(5Z,9Z,12Z)) [extracellular space] + Phosphate [cytosol] | several | - | CRv4_Au5_s12_g3783_t1 or CRv4_Au5_s12_g3784_t1 or CRv4_Au5_s16_g6192_t1 | -
Aminophospholipid translocase (pg18111Z160), extracellular | ATP [cytosol] + H2O [cytosol] + Phosphatidylglycerol (1-(11Z)-octadecenoyl,2-hexadecanoyl, 18:1(11Z)/16:0) [cytosol] → ADP [cytosol] + H+ [cytosol] + Phosphatidylglycerol (1-(11Z)-octadecenoyl,2-hexadecanoyl, 18:1(11Z)/16:0) [extracellular space] + Phosphate [cytosol] | several | - | CRv4_Au5_s12_g3783_t1 or CRv4_Au5_s12_g3784_t1 or CRv4_Au5_s16_g6192_t1 | -
CO2 transporter via diffusion | CO2 [extracellular space] ⇌ CO2 [cytosol] | several | - | - | -
D lactate transport via proton symport | H+ [cytosol] + D-Lactate [cytosol] → H+ [extracellular space] + D-Lactate [extracellular space] | several | - | - | -
Ethanol reversible transport | Ethanol [cytosol] → Ethanol [extracellular space] | several | - | - | -
Ferrous iron uptake (GTP-dependent), plasma membrane | Fe2+ [extracellular space] + GTP [cytosol] + H2O [cytosol] → Fe2+ [cytosol] + GDP [cytosol] + H+ [cytosol] + Phosphate [cytosol] | several | - | CRv4_Au5_s1_g2332_t1 or CRv4_Au5_s1_g2332_t2 or CRv4_Au5_s3_g10595_t1 | -
Ferric iron uptake, plasma membrane | Iron (Fe3+) [extracellular space] → Iron (Fe3+) [cytosol] | several | - | CRv4_Au5_s3_g10986_t1 or CRv4_Au5_s1_g1600_t1 | -
Ferric iron updtake (oxidizing), plasma membrane | 4 Fe2+ [extracellular space] + 4 H+ [extracellular space] + O2 [extracellular space] → 4 Iron (Fe3+) [cytosol] + 2 H2O [extracellular space] | several | 1.16.3.1 | CRv4_Au5_s2_g8766_t1 | -
Aminophospholipid translocase (pg1819Z160), extracellular | ATP [cytosol] + H2O [cytosol] + Phosphatidylglycerol (1-(9Z)-octadecenoyl,2-hexadecanoyl, 18:1(9Z)/16:0) [cytosol] → ADP [cytosol] + H+ [cytosol] + Phosphatidylglycerol (1-(9Z)-octadecenoyl,2-hexadecanoyl, 18:1(9Z)/16:0) [extracellular space] + Phosphate [cytosol] | several | - | CRv4_Au5_s12_g3783_t1 or CRv4_Au5_s12_g3784_t1 or CRv4_Au5_s16_g6192_t1 | -
Aminophospholipid translocase (pgp18111Z160), extracellular | ATP [cytosol] + H2O [cytosol] + Phosphatidylglycerophosphate (1-(11Z)-octadecenoyl,2-hexadecanoyl, 18:1(11Z)/16:0) [cytosol] → ADP [cytosol] + H+ [cytosol] + Phosphatidylglycerophosphate (1-(11Z)-octadecenoyl,2-hexadecanoyl, 18:1(11Z)/16:0) [extracellular space] + Phosphate [cytosol] | several | - | CRv4_Au5_s12_g3783_t1 or CRv4_Au5_s12_g3784_t1 or CRv4_Au5_s16_g6192_t1 | -
Aminophospholipid translocase (pgp1819Z160), extracellular | ATP [cytosol] + H2O [cytosol] + Phosphatidylglycerophosphate (1-(9Z)-octadecenoyl,2-hexadecanoyl, 18:1(9Z)/16:0) [cytosol] → ADP [cytosol] + H+ [cytosol] + Phosphatidylglycerophosphate (1-(9Z)-octadecenoyl,2-hexadecanoyl, 18:1(9Z)/16:0) [extracellular space] + Phosphate [cytosol] | several | - | CRv4_Au5_s12_g3783_t1 or CRv4_Au5_s12_g3784_t1 or CRv4_Au5_s16_g6192_t1 | -
L-glutamine transport via diffusion | L-Glutamine [extracellular space] ⇌ L-Glutamine [cytosol] | several | - | - | -
Phosphate reversible transport via symport | H+ [extracellular space] + Phosphate [extracellular space] ⇌ H+ [cytosol] + Phosphate [cytosol] | several | - | CRv4_Au5_s16_g6787_t1 or CRv4_Au5_s16_g6789_t1 or CRv4_Au5_s2_g8307_t1 or CRv4_Au5_s2_g9694_t1 | -
Formate transport in via proton symport | Formate [cytosol] + H+ [cytosol] → Formate [extracellular space] + H+ [extracellular space] | several | - | CRv4_Au5_s1_g1213_t1 or CRv4_Au5_s3_g11354_t1 or CRv4_Au5_s7_g14150_t1 | -
Nucleobase transport, tegafur (extracellular) | Tegafur [extracellular space] ⇌ Tegafur [cytosol] | several | - | CRv4_Au5_s10_g312_t1 or CRv4_Au5_s10_g494_t1 or CRv4_Au5_s10_g498_t1 or CRv4_Au5_s6_g13513_t1 or CRv4_Au5_s22_g9816_t1 or CRv4_Au5_s46_g11917_t1 | -
Nucleobase transport, thioguanine (extracellular) | Thioguanine [extracellular space] ⇌ Thioguanine [cytosol] | several | - | CRv4_Au5_s10_g312_t1 or CRv4_Au5_s10_g494_t1 or CRv4_Au5_s10_g498_t1 or CRv4_Au5_s6_g13513_t1 or CRv4_Au5_s22_g9816_t1 or CRv4_Au5_s46_g11917_t1 | -
Thiosulfate transport, extracellular | Thiosulfate [extracellular space] ⇌ Thiosulfate [cytosol] | several | - | - | -
D-ribose transport via diffusion | D-Ribose [extracellular space] ⇌ D-Ribose [cytosol] | several | - | - | -
Selenite transport via diffusion, cytosol | Selenite [extracellular space] ⇌ Selenite [cytosol] | several | - | - | -
Sulfate:Na+ symporter, extracellular | Sodium [extracellular space] + Sulfate [extracellular space] ⇌ Sodium [cytosol] + Sulfate [cytosol] | several | - | CRv4_Au5_s3_g10363_t1 | -
Sulfate transport in via proton symport | H+ [extracellular space] + Sulfate [extracellular space] ⇌ H+ [cytosol] + Sulfate [cytosol] | several | - | CRv4_Au5_s17_g7510_t1 | -
Urate permease | H+ [extracellular space] + Urate [extracellular space] ⇌ H+ [cytosol] + Urate [cytosol] | several | - | CRv4_Au5_s10_g312_t1 or CRv4_Au5_s10_g313_t1 or CRv4_Au5_s10_g494_t1 or CRv4_Au5_s10_g498_t2 | -
Urea active transporter, extracellular | Sodium [extracellular space] + Urea CH4N2O [extracellular space] ⇌ Sodium [cytosol] + Urea CH4N2O [cytosol] | several | - | CRv4_Au5_s17_g7115_t1 or CRv4_Au5_s8_g14669_t1 or CRv4_Au5_s8_g14670_t1 | -
Succinate transport via diffusion | Succinate [extracellular space] ⇌ Succinate [cytosol] | several | - | - | -

Subsystem: Transport, extracellular